# Malate dehydrogenase, mitochondrial

Organism: Arabidopsis thaliana

## Subunits
Malate dehydrogenase 1, mitochondrial (At1g53240, UniProt Q9ZP06), EC 1.1.1.37
Malate dehydrogenase 2, mitochondrial (At3g15020, UniProt Q9LKA3), EC 1.1.1.37

## Reactions catalysed
Oxalacetic acid + NADH + Hydrogen Ion => NAD + L-Malic acid